Pathway figure: Proposed model for the mechanism of SNRK regulation of ROCK activity
Paper: Sucrose Non-Fermenting Related Kinase Enzyme Mediated Rho-Associated Kinase Signaling is Responsible for Cardiac Function. Stephanie M. Cossette, et al. Circ Cardiovasc Genet. ;9(6):474-486. PMC5177517, F6
Candidate Homo sapiens genes, from OCR of the figure and alias matching: RHO, SNRK, PDK1, PTEN

Caption: Proposed model for the mechanism of SNRK regulation of ROCK activity. ROCK is a major downstream effector of the small GTPase RhoA. Upon activation, ROCK can influence cellular contraction by phosphorylating myosin-binding subunit (MBS, also known as MYPT-1) of the myosin phosphatase complex. Phosphorylation of the myosin phosphatase complex renders the complex inactive and it is no longer able to remove the active phosphate group from phosphorylated myosin light chain (pMLC). Phosphorylated MLC is active and able to promote cellular contraction. SNRK regulates this process by modulating ROCK activity via phosphorylation of ROCK. ROCK can also influence ERK phosphorylation and nuclear localization as well as activate PTEN, which in turns inhibits the PI3K pathway resulting in the inhibition of phospho-AKT.
